Curated chemical-gene interactions, Comparative Toxicogenomics Database
Organism: Homo sapiens

The compound results in increased expression of mRNA:
- COL1A1, CYBA, NOX4, TGFB1, TIMP1 (PMID 23325087)

The compound results in increased expression of protein:
- SNAI1, SNAI2, VIM (PMID 31873818)
- CYBA, NOX4 (PMID 23325087)

The compound results in increased phosphorylation of protein:
- MYLK, SRC (PMID 31873818)

Interactions in context:
- the compound results in decreased expression of and affects the localization of CDH1 protein (PMID 31873818)
- 6-(4-(3-(methylsulfonyl)benzylamino)-5-(trifluoromethyl)pyrimidin-2-ylamino)-3,4-dihydroquinolin-2(1H)-one inhibits the reaction [the compound results in decreased expression of CDH1 protein] (PMID 31873818)
- AG 1879 inhibits the reaction [the compound results in decreased expression of CDH1 protein] (PMID 31873818)
- Dithiothreitol inhibits the reaction [the compound results in decreased expression of CDH1 protein] (PMID 31873818)
- CYBA protein promotes the reaction [the compound results in increased expression of and results in increased secretion of TGFB1 protein] (PMID 23325087)
- CYBA protein results in increased susceptibility to the compound (PMID 23325087)
- Probenecid inhibits the reaction [the compound results in increased expression of CYBA mRNA] (PMID 23325087)
- 6-(4-(3-(methylsulfonyl)benzylamino)-5-(trifluoromethyl)pyrimidin-2-ylamino)-3,4-dihydroquinolin-2(1H)-one inhibits the reaction [the compound results in increased phosphorylation of MYLK protein] (PMID 31873818)
- AG 1879 inhibits the reaction [the compound results in increased phosphorylation of MYLK protein] (PMID 31873818)
- Dithiothreitol inhibits the reaction [the compound results in increased phosphorylation of MYLK protein] (PMID 31873818)
- NOX4 protein promotes the reaction [the compound results in increased expression of and results in increased secretion of TGFB1 protein] (PMID 23325087)
- NOX4 protein results in increased susceptibility to the compound (PMID 23325087)
- Probenecid inhibits the reaction [the compound results in increased expression of NOX4 mRNA] (PMID 23325087)
- the compound results in increased phosphorylation of and affects the localization of PTK2 protein (PMID 31873818)
- 6-(4-(3-(methylsulfonyl)benzylamino)-5-(trifluoromethyl)pyrimidin-2-ylamino)-3,4-dihydroquinolin-2(1H)-one affects the reaction [the compound affects the localization of PTK2 protein] (PMID 31873818)
- 6-(4-(3-(methylsulfonyl)benzylamino)-5-(trifluoromethyl)pyrimidin-2-ylamino)-3,4-dihydroquinolin-2(1H)-one inhibits the reaction [the compound results in increased phosphorylation of PTK2 protein] (PMID 31873818)
- AG 1879 affects the reaction [the compound affects the localization of PTK2 protein] (PMID 31873818)
- AG 1879 inhibits the reaction [the compound results in increased phosphorylation of PTK2 protein] (PMID 31873818)
- Dithiothreitol affects the reaction [the compound affects the localization of PTK2 protein] (PMID 31873818)
- the compound inhibits the reaction [SLC10A1 protein results in increased uptake of Taurocholic Acid] (PMID 30639138)
- the compound promotes the reaction [SLCO1B1 protein results in increased uptake of Taurocholic Acid] (PMID 30639138)
- 6-(4-(3-(methylsulfonyl)benzylamino)-5-(trifluoromethyl)pyrimidin-2-ylamino)-3,4-dihydroquinolin-2(1H)-one inhibits the reaction [the compound results in increased expression of SNAI1 protein] (PMID 31873818)
- AG 1879 inhibits the reaction [the compound results in increased expression of SNAI1 protein] (PMID 31873818)
- Dithiothreitol inhibits the reaction [the compound results in increased expression of SNAI1 protein] (PMID 31873818)
- 6-(4-(3-(methylsulfonyl)benzylamino)-5-(trifluoromethyl)pyrimidin-2-ylamino)-3,4-dihydroquinolin-2(1H)-one inhibits the reaction [the compound results in increased expression of SNAI2 protein] (PMID 31873818)
- AG 1879 inhibits the reaction [the compound results in increased expression of SNAI2 protein] (PMID 31873818)
- Dithiothreitol inhibits the reaction [the compound results in increased expression of SNAI2 protein] (PMID 31873818)
- AG 1879 inhibits the reaction [the compound results in increased phosphorylation of SRC protein] (PMID 31873818)
- the compound results in increased expression of and results in increased secretion of TGFB1 protein (PMID 23325087)
- Acetylcysteine inhibits the reaction [the compound results in increased expression of and results in increased secretion of TGFB1 protein] (PMID 23325087)
- diphenyleneiodonium inhibits the reaction [the compound results in increased expression of and results in increased secretion of TGFB1 protein] (PMID 23325087)
- Probenecid inhibits the reaction [the compound results in increased expression of and results in increased secretion of TGFB1 protein] (PMID 23325087)
- 6-(4-(3-(methylsulfonyl)benzylamino)-5-(trifluoromethyl)pyrimidin-2-ylamino)-3,4-dihydroquinolin-2(1H)-one inhibits the reaction [the compound results in increased expression of VIM protein] (PMID 31873818)
- AG 1879 inhibits the reaction [the compound results in increased expression of VIM protein] (PMID 31873818)
- Dithiothreitol inhibits the reaction [the compound results in increased expression of VIM protein] (PMID 31873818)

Effects on cell and tissue processes:
- the compound results in decreased ATP biosynthetic process, in Hepatocytes, Cells, Cultured (PMID 30639138)
- the compound results in decreased cell growth, in Hepatocytes, Cells, Cultured (PMID 30639138)
- the compound affects hydrogen peroxide metabolic process, in Urinary Bladder, Cell Line, Tumor, Intracellular Space (PMID 31873818)
- [the compound affects hydrogen peroxide metabolic process] which results in increased abundance of Hydrogen Peroxide, in Urinary Bladder, Cell Line, Tumor, Intracellular Space (PMID 31873818)
- Dithiothreitol inhibits the reaction [[the compound affects hydrogen peroxide metabolic process] which results in increased abundance of Hydrogen Peroxide], in Urinary Bladder, Cell Line, Tumor, Intracellular Space (PMID 31873818)
- the compound results in increased positive regulation of cell death, in Kidney Tubules, Proximal, Cell Line (PMID 23325087)
- Acetylcysteine inhibits the reaction [the compound results in increased positive regulation of cell death], in Kidney Tubules, Proximal, Cell Line (PMID 23325087)
- Probenecid inhibits the reaction [the compound results in increased positive regulation of cell death], in Kidney Tubules, Proximal, Cell Line (PMID 23325087)
- the compound results in increased positive regulation of reactive oxygen species biosynthetic process, in Kidney Tubules, Proximal, Cell Line (PMID 23325087)
- [the compound results in increased positive regulation of reactive oxygen species biosynthetic process] which results in increased abundance of Hydrogen Peroxide, in Kidney Tubules, Proximal, Cell Line (PMID 23325087)
- Acetylcysteine inhibits the reaction [the compound results in increased positive regulation of reactive oxygen species biosynthetic process], in Kidney Tubules, Proximal, Cell Line (PMID 23325087)
- Acetylcysteine inhibits the reaction [[the compound results in increased positive regulation of reactive oxygen species biosynthetic process] which results in increased abundance of Hydrogen Peroxide], in Kidney Tubules, Proximal, Cell Line (PMID 23325087)
- CYBA protein promotes the reaction [the compound results in increased positive regulation of reactive oxygen species biosynthetic process], in Kidney Tubules, Proximal, Cell Line (PMID 23325087)
- CYBA protein promotes the reaction [[the compound results in increased positive regulation of reactive oxygen species biosynthetic process] which results in increased abundance of Hydrogen Peroxide], in Kidney Tubules, Proximal, Cell Line (PMID 23325087)
- diphenyleneiodonium inhibits the reaction [the compound results in increased positive regulation of reactive oxygen species biosynthetic process], in Kidney Tubules, Proximal, Cell Line (PMID 23325087)
- diphenyleneiodonium inhibits the reaction [[the compound results in increased positive regulation of reactive oxygen species biosynthetic process] which results in increased abundance of Hydrogen Peroxide], in Kidney Tubules, Proximal, Cell Line (PMID 23325087)
- NOX4 protein promotes the reaction [the compound results in increased positive regulation of reactive oxygen species biosynthetic process], in Kidney Tubules, Proximal, Cell Line (PMID 23325087)
- NOX4 protein promotes the reaction [[the compound results in increased positive regulation of reactive oxygen species biosynthetic process] which results in increased abundance of Hydrogen Peroxide], in Kidney Tubules, Proximal, Cell Line (PMID 23325087)
- Probenecid inhibits the reaction [the compound results in increased positive regulation of reactive oxygen species biosynthetic process], in Kidney Tubules, Proximal, Cell Line (PMID 23325087)
- Probenecid inhibits the reaction [[the compound results in increased positive regulation of reactive oxygen species biosynthetic process] which results in increased abundance of Hydrogen Peroxide], in Kidney Tubules, Proximal, Cell Line (PMID 23325087)
- Wortmannin inhibits the reaction [the compound results in increased positive regulation of reactive oxygen species biosynthetic process], in Kidney Tubules, Proximal, Cell Line (PMID 23325087)
- Wortmannin inhibits the reaction [[the compound results in increased positive regulation of reactive oxygen species biosynthetic process] which results in increased abundance of Hydrogen Peroxide], in Kidney Tubules, Proximal, Cell Line (PMID 23325087)
- the compound affects reactive oxygen species metabolic process, in Urinary Bladder, Cell Line, Tumor (PMID 31873818)
- [the compound affects reactive oxygen species metabolic process] which results in increased abundance of Reactive Oxygen Species, in Urinary Bladder, Cell Line, Tumor (PMID 31873818)
- the compound affects regulation of mitochondrial membrane potential, in Hepatocytes, Cells, Cultured (PMID 30639138)
- the compound results in increased unidimensional cell growth, in Urinary Bladder, Cell Line, Tumor (PMID 31873818)
- [the compound results in increased unidimensional cell growth] which affects the localization of PTK2 protein, in Urinary Bladder, Cell Line, Tumor (PMID 31873818)
- 6-(4-(3-(methylsulfonyl)benzylamino)-5-(trifluoromethyl)pyrimidin-2-ylamino)-3,4-dihydroquinolin-2(1H)-one inhibits the reaction [the compound results in increased unidimensional cell growth], in Urinary Bladder, Cell Line, Tumor (PMID 31873818)
- 6-(4-(3-(methylsulfonyl)benzylamino)-5-(trifluoromethyl)pyrimidin-2-ylamino)-3,4-dihydroquinolin-2(1H)-one inhibits the reaction [[the compound results in increased unidimensional cell growth] which affects the localization of PTK2 protein], in Urinary Bladder, Cell Line, Tumor (PMID 31873818)
- AG 1879 inhibits the reaction [the compound results in increased unidimensional cell growth], in Urinary Bladder, Cell Line, Tumor (PMID 31873818)
- AG 1879 inhibits the reaction [[the compound results in increased unidimensional cell growth] which affects the localization of PTK2 protein], in Urinary Bladder, Cell Line, Tumor (PMID 31873818)
- Dithiothreitol inhibits the reaction [the compound results in increased unidimensional cell growth], in Urinary Bladder, Cell Line, Tumor (PMID 31873818)
- Dithiothreitol inhibits the reaction [[the compound results in increased unidimensional cell growth] which affects the localization of PTK2 protein], in Urinary Bladder, Cell Line, Tumor (PMID 31873818)
- the compound results in increased wound healing, spreading of cells, in Urinary Bladder, Cell Line, Tumor (PMID 31873818)
- 6-(4-(3-(methylsulfonyl)benzylamino)-5-(trifluoromethyl)pyrimidin-2-ylamino)-3,4-dihydroquinolin-2(1H)-one inhibits the reaction [the compound results in increased wound healing, spreading of cells], in Urinary Bladder, Cell Line, Tumor (PMID 31873818)
- AG 1879 inhibits the reaction [the compound results in increased wound healing, spreading of cells], in Urinary Bladder, Cell Line, Tumor (PMID 31873818)

Compound: 4-cresol sulfate (MeSH C408690)
